Bordetella bronchiseptica (SBML model, repository KevinJChen/cellcollective)

Publication: PMID 22253585

Co-infections alter the host immune response but how the systemic and local processes at the site of infection interact is still unclear. The majority of studies on co-infections concentrate on one of the infecting species, an immune function or group of cells and often focus on the initial phase of the infection. Here, we used a combination of experiments and mathematical modelling to investigate the network of immune responses against single and co-infections with the respiratory bacterium Bordetella bronchiseptica and the gastrointestinal helminth Trichostrongylus retortaeformis. Our goal was to identify representative mediators and functions that could capture the essence of the host immune response as a whole, and to assess how their relative contribution dynamically changed over time and between single and co-infected individuals. Network-based discrete dynamic models of single infections were built using current knowledge of bacterial and helminth immunology; the two single infection models were combined into a co-infection model that was then verified by our empirical findings. Simulations showed that a T helper cell mediated antibody and neutrophil response led to phagocytosis and clearance of B. bronchiseptica from the lungs. This was consistent in single and co-infection with no significant delay induced by the helminth. In contrast, T. retortaeformis intensity decreased faster when co-infected with the bacterium. Simulations suggested that the robust recruitment of neutrophils in the co-infection, added to the activation of IgG and eosinophil driven reduction of larvae, which also played an important role in single infection, contributed to this fast clearance. Perturbation analysis of the models, through the knockout of individual nodes (immune cells), identified the cells critical to parasite persistence and clearance both in single and co-infections. Our integrated approach captured the within-host immuno-dynamics of bacteria-helminth infection and identified key components that can be crucial for explaining individual variability between single and co-infections in natural populations.

Compartments: cytosol

Species
- IL12I: symbol S_1; initial 0; levels 0-1. Interleukin 12 in lungs/intestine (mouse)
- MPI: symbol S_2; initial 0; levels 0-1. Macrophages in the lungs (mouse) for more info: http://www.ncbi.nlm.nih.gov/mesh/68008264
- AgAb: symbol S_3; initial 0; levels 0-1. Antigen-antibody complexes
- IL4II: symbol S_4; initial 0; levels 0-1. Interleukin 4 in systemic compartment (mouse) UniProt AccessionID: P07750
- BC: symbol S_5; initial 0; levels 0-1. B-Lymphocytes. See link: http://www.ncbi.nlm.nih.gov/mesh/68001402
- PIC: symbol S_6; initial 0; levels 0-1. Pro-inflammatory cytokines (mouse) for more info: http://www.ncbi.nlm.nih.gov/mesh/68016207
- Th1II: symbol S_7; initial 0; levels 0-1. T helper cells subtype I in systemic compartment (mouse)
- TTSSII: symbol S_8; initial 0; levels 0-1. Type three secretion system in systemic compartment (mouse)
- IL12II: symbol S_9; initial 0; levels 0-1. Interleukin 12 in systemic compartment (mouse)
- Th2I: symbol S_10; initial 0; levels 0-1. Th2 cells in lungs/small intestine (mouse)
- IL10I: symbol S_11; initial 0; levels 0-1. Interleukin 10 in lungs/small intestine (mouse) UniProt AccessionID: P18893
- DP: symbol S_12; initial 0; levels 0-1. Referred to as DNE (dead neutrophils) in Thakar et. al paper
- AP: symbol S_13; initial 0; levels 0-1. Activated phagocytes
- Th2II: symbol S_14; initial 0; levels 0-1. Th2 cells in systemic compartment (mouse) for more info: http://www.ncbi.nlm.nih.gov/mesh/68018418
- C: symbol S_15; initial 0; levels 0-1. Complement cascade for more info: http://www.ncbi.nlm.nih.gov/mesh/?term=complement+cascade
- DCI: symbol S_16; initial 0; levels 0-1. Dendritic cells in lungs/small intestine, for more info: http://www.ncbi.nlm.nih.gov/mesh/68003713
- PH: symbol S_17; initial 0; levels 0-1. Represents pH Phagocytosis (mouse) in coninfection for more info: http://www.ncbi.nlm.nih.gov/mesh/68010587 PH protein in the Drosophila segmentation model (2013)
- NE: symbol S_18; initial 0; levels 0-1. Recruited neutrophils (mouse) for more info: http://www.ncbi.nlm.nih.gov/mesh/68009504
- IFNgII: symbol S_19; initial 0; levels 0-1. Interferon gamma in systemic compartment (mouse) more info: http://www.ncbi.nlm.nih.gov/mesh/68007371
- TTSSI: symbol S_20; initial 0; levels 0-1. Type three secretion system in the lungs (mouse)
- IgA: symbol S_21; initial 0; levels 0-1. Antibody A (mouse)
- Th1I: symbol S_22; initial 0; levels 0-1. T helper cells subtype I in lungs/small intestine (mouse)
- Bb: symbol S_23; initial 0; levels 0-1. respiratory bacterium Bordetella bronchiseptica
- DCII: symbol S_24; initial 0; levels 0-1. Dendritic cells in the systemic compartment, more info: http://www.ncbi.nlm.nih.gov/mesh/68003713
- IL4I: symbol S_25; initial 0; levels 0-1. Interleukin 4 in the small intestines/lungs (mouse) UniProt AccessionID: P07750
- Oag: symbol S_26; initial 0; levels 0-1. O-antigen (mouse) for more info: http://www.ncbi.nlm.nih.gov/mesh/68019081
- T0: symbol S_27; initial 0; levels 0-1. Naive T cells (mouse)
- TrII: symbol S_28; initial 0; levels 0-1. T regulatory cells in systemic compartment (mouse) for more info: http://www.ncbi.nlm.nih.gov/mesh/68050378
- IgG: symbol S_29; initial 0; levels 0-1. Antibody G (mouse)
- TrI: symbol S_30; initial 0; levels 0-1. T regulatory cells in lungs/small intestine (mouse) for more info: http://www.ncbi.nlm.nih.gov/mesh/68050378
- IFNgI: symbol S_31; initial 0; levels 0-1. Interferon gamma in lungs/small intestine (mouse)
- EC: symbol S_32; initial 0; levels 0-1. Epithelial cells in lung/intestine (mouse) for more info: http://www.ncbi.nlm.nih.gov/mesh/68004847
- IL10II: symbol S_33; initial 0; levels 0-1. Interleukin 10 in systemic compartment (mouse) UniProt AccessionID: P18893

Logical rules
- IL12I: level 1 if S_24 = 1 and S_27 = 1 and not (S_4 = 1); otherwise 0
   inputs: T0 (activates), DCII (activates), IL4II (inhibits)
   DCII in conjunction with T0 positively regulates IL12I [1]. IL4II negatively regulates IL12I [1].
- MPI: level 1 if S_6 = 1 and S_23 = 1 or S_31 = 1 and S_23 = 1; otherwise 0
   inputs: Bb (activates), IFNgI (activates), PIC (activates)
   Bb in combination with PIC activates MPI [1]. Bb in combination with IFNgI activates MPI [1].
- AgAb: level 1 if S_29 = 1 and S_23 = 1 or S_21 = 1 and S_23 = 1; otherwise 0
   inputs: Bb (activates), IgG (activates), IgA (activates)
   Bb positively regulates AgAb in conjunction with IgG [1].  Bb positively regulates AgAb in conjunction with IgA [1].
- IL4II: level 1 if S_14 = 1 and not (S_19 = 1 or S_9 = 1) or S_24 = 1 and S_27 = 1 and not (S_19 = 1 or S_9 = 1); otherwise 0
   inputs: T0 (activates), DCII (activates), IL12II (inhibits), Th2II (activates), IFNgII (inhibits)
   DCII in conjunction with T0 positively regulates IL4II [1]. Th2II positively regulates IL4II [1]. IL12II negatively regulates IL4II [1]. IFNgII negatively regulates IL4II [1].
- BC: level 1 if S_5 = 1 or S_27 = 1; otherwise 0
   inputs: T0 (activates), BC (activates)
   T0 positively regulates BC. BC positively regulates itself [1].
- PIC: level 1 if S_12 = 1 and not (S_11 = 1) or S_13 = 1 and not (S_11 = 1) or S_32 = 1 and not (S_11 = 1); otherwise 0
   inputs: AP (activates), EC (activates), IL10I (inhibits), DP (activates)
   EC positively regulates PIC [1]. DP positively regulates PIC [1]. AP activates PIC [1]. IL10I negatively regulates PIC [1].
- Th1II: level 1 if S_24 = 1 and S_9 = 1 and S_27 = 1; otherwise 0
   inputs: T0 (activates), DCII (activates), IL12II (activates)
   DCII in conjuction with T0 and Il12II positively regulates Th1II [1].
- TTSSII: level 1 if S_20 = 1; otherwise 0
   inputs: TTSSI (activates)
   TTSSI positively regulates TTSSII [1].
- IL12II: level 1 if S_24 = 1 and S_27 = 1 and not (S_4 = 1); otherwise 0
   inputs: T0 (activates), DCII (activates), IL4II (inhibits)
   DCII in conjunction with T0 positively regulates IL12II [1]. IL4II negatively regulates IL12II [1].
- Th2I: level 1 if S_14 = 1; otherwise 0
   inputs: Th2II (activates)
   Th2II positively regulates Th2I [1].
- IL10I: level 1 if S_10 = 1 and S_20 = 1 or S_30 = 1 or S_2 = 1; otherwise 0
   inputs: TrI (activates), TTSSI (activates), MPI (activates), Th2I (activates)
   Th2I in conjunction with TTSSI positively regulates IL10I [1]. TrI positively regulates IL10I [1]. MPI positively regulates IL10I [1].
- DP: level 1 if S_18 = 1 and S_20 = 1; otherwise 0
   inputs: NE (activates), TTSSI (activates)
   NE in conjuction with TTSSI positively regulate DP (DNE) [1].
- AP: level 1 if S_3 = 1 and S_23 = 1 and S_22 = 1 and S_2 = 1 or S_29 = 1 and S_22 = 1 and S_2 = 1 and S_23 = 1 and S_15 = 1; otherwise 0
   inputs: Bb (activates), IgG (activates), AgAb (activates), Th1I (activates), C (activates), MPI (activates)
   Bb, MPI, and Th1I in combination with C and IgG activate AP [1]. Bb, MPI, and Th11 in combination with AgAb activate AP [1].
- Th2II: level 1 if S_24 = 1 and S_27 = 1 and not (S_9 = 1); otherwise 0
   inputs: T0 (activates), DCII (activates), IL12II (inhibits)
   DCII in conjunction with T0 activates Th2II [1]. IL12II inhibites Th2II [1].
- C: level 1 if S_29 = 1 and S_3 = 1 or S_23 = 1 and not (S_26 = 1); otherwise 0
   inputs: Bb (activates), IgG (activates), AgAb (activates), Oag (inhibits)
   AgAb in conjunction with IgG positively regulates C [1]. Oag negatively regulates C [1]. Bb positively regulates C [1].
- DCI: level 1 if S_31 = 1 and S_23 = 1 or S_6 = 1 and S_23 = 1; otherwise 0
   inputs: Bb (activates), IFNgI (activates), PIC (activates)
   Bb in conjunction with IFNgI activates DCI [1]. Bb in conjunction with PIC positively regulates DCI [1].
- PH: level 1 if S_13 = 1 and S_23 = 1; otherwise 0
   inputs: Bb (activates), AP (activates)
   AP in conjunction with Bb activate PH [1].
- NE: level 1 if S_6 = 1; otherwise 0
   inputs: PIC (activates)
   PIC positively regulates NE [1].
- IFNgII: level 1 if S_31 = 1; otherwise 0
   inputs: IFNgI (activates)
   IFNgI positively regulates IFNgII [1].
- TTSSI: level 1 if S_23 = 1 and not (S_29 = 1 or S_21 = 1); otherwise 0
   inputs: Bb (activates), IgG (inhibits), IgA (inhibits)
   Bb activates TTSSI [1]. IgG inhibits TTSSI [1]. IgA inhibits TTSSI [1].
- IgA: level 1 if S_5 = 1 and S_23 = 1 or S_21 = 1 and S_23 = 1; otherwise 0
   inputs: Bb (activates), IgA (activates), BC (activates)
   Bb in conjunction with BC positively regulates IgA [1,2,3,4]. Bb in conjunction with IgA positively regulates IgA [1].
- Th1I: level 1 if S_7 = 1; otherwise 0
   inputs: Th1II (activates)
   Th1II positively regulates Th1I [1].
- Bb: level 1 if S_23 = 1 and not (S_17 = 1); otherwise 0
   inputs: Bb (activates), PH (inhibits)
   Bb self regulates. PH negatively regulates Bb [1].
- DCII: level 1 if S_16 = 1; otherwise 0
   inputs: DCI (activates)
   DCI positively regulates DCII [1].
- IL4I: level 1 if S_4 = 1; otherwise 0
   inputs: IL4II (activates)
   IL4II positively regulates IL4I [1].
- Oag: level 1 if S_23 = 1; otherwise 0
   inputs: Bb (activates)
   Bb positively regulates Oag [1].
- T0: level 1 if S_24 = 1; otherwise 0
   inputs: DCII (activates)
   DCII positively regulates T0 [1].
- TrII: level 1 if S_24 = 1 and S_27 = 1; otherwise 0
   inputs: T0 (activates), DCII (activates)
   DCII in conjunction with T0 positively regulate TrII [1].
- IgG: level 1 if S_29 = 1 or S_5 = 1; otherwise 0
   inputs: IgG (activates), BC (activates)
   BC positively regulates IgG [1,2,3,4]. IgG positively regulates itself [1].
- TrI: level 1 if S_28 = 1; otherwise 0
   inputs: TrII (activates)
   TrII positively regulates TrI [1].
- IFNgI: level 1 if S_2 = 1 and not (S_25 = 1) or S_22 = 1 and not (S_25 = 1 or S_11 = 1) or S_16 = 1 and not (S_25 = 1); otherwise 0
   inputs: IL4I (inhibits), IL10I (inhibits), Th1I (activates), MPI (activates), DCI (activates)
   Th1I positively regulates IFNgI, while IL10I negatively regulates IFNgI and is dominant over Th1I activity [1]. MPI positively regulates IFNgI [1]. DCI positively regulates IFNgI [1]. IL4I negatively regulates IFNgI [1].
- EC: level 1 if S_23 = 1; otherwise 0
   inputs: Bb (activates)
   Bb positively regulates EC [1].
- IL10II: level 1 if S_11 = 1; otherwise 0
   inputs: IL10I (activates)
   IL10I positively regulates Il10II [1].